Organism: Homo sapiens

Subunits:
Activating transcription factor 7-interacting protein 2 (ATF7IP2, UniProt Q5U623). Recruiter that couples transcriptional factors to general transcription apparatus and thereby modulates transcription regulation and chromatin formation. Can both act as an activator or a repressor depending on the context. Mediates MBD1-dependent transcriptional repression, probably by recruiting complexes containing SETDB1. The complex formed with MBD1 and SETDB1 represses transcription and probably couples DNA methylation and histone H3 'Lys-9' trimethylation (H3K9me3) activity (Probable).
Transcription factor Sp1 (SP1, UniProt P08047). Transcription factor that can activate or repress transcription in response to physiological and pathological stimuli. Binds with high affinity to GC-rich motifs and regulates the expression of a large number of genes involved in a variety of processes such as cell growth, apoptosis, differentiation and immune responses. Highly regulated by post-translational modifications (phosphorylations, sumoylation, proteolytic cleavage, glycosylation and acetylation). Binds also the PDGFR- alpha G-box promoter. May have a role in modulating the cellular response to DNA damage. Implicated in chromatin remodeling. Plays a role in the recruitment of SMARCA4/BRG1 on the c-FOS promoter. Plays an essential role in the regulation of FE65 gene expression

Enzyme or complex: SP1-MCAF2 complex